NBPF6 (Homo sapiens): relations recorded in Comparative Toxicogenomics Database

NBPF6 is affected by aflatoxin B1 [PMID 27153756]; aristolochic acid A [PMID 33212167]; cadmium atom [PMID 24376830]; cyclosporin A [PMID 27989131].